RHEA:67084: hexacosanoate(in) + ATP + H2O = hexacosanoate(out) + ADP + phosphate + H(+)

Participants:
- hexacosanoate [cerotate] (inside): CHEBI:31013; formula C26H51O2, charge -1; SMILES CCCCCCCCCCCCCCCCCCCCCCCCCC(=O)[O-]
- ATP [ATP(4−)]: CHEBI:30616; formula C10H12N5O13P3, charge -4; SMILES Nc1ncnc2c1ncn2[C@@H]1O[C@H](COP(=O)([O-])OP(=O)([O-])OP(=O)([O-])[O-])[C@@H](O)[C@H]1O
- H2O [water]: CHEBI:15377; formula H2O, charge 0; SMILES O
- hexacosanoate [cerotate] (outside): CHEBI:31013; formula C26H51O2, charge -1; SMILES CCCCCCCCCCCCCCCCCCCCCCCCCC(=O)[O-]
- ADP [ADP(3−)]: CHEBI:456216; formula C10H12N5O10P2, charge -3; SMILES Nc1ncnc2c1ncn2[C@@H]1O[C@H](COP(=O)([O-])OP(=O)([O-])[O-])[C@@H](O)[C@H]1O
- phosphate [hydrogenphosphate]: CHEBI:43474; formula HO4P, charge -2; SMILES O=P([O-])([O-])O
- H(+) [hydron]: CHEBI:15378; formula H, charge 1; SMILES [H+]
Reaction SMILES (left to right): CCCCCCCCCCCCCCCCCCCCCCCCCC(=O)[O-].NC1=NC=NC2=C1N=CN2[C@@H]1O[C@H](COP(=O)([O-])OP(=O)([O-])OP(=O)([O-])[O-])[C@@H](O)[C@H]1O.[H]O[H]>>CCCCCCCCCCCCCCCCCCCCCCCCCC(=O)[O-].NC1=NC=NC2=C1N=CN2[C@@H]1O[C@H](COP(=O)([O-])OP(=O)([O-])[O-])[C@@H](O)[C@H]1O.O=P([O-])([O-])O.[H+]
Status: approved, transport across a membrane, chemically balanced.
Specific form of: a very long-chain fatty acid(in) + ATP + H2O = a very long-chain fatty acid(out) + ADP + phosphate + H(+) (RHEA:67080)

Enzymes curated in Swiss-Prot (6 proteins, 3 organisms):
- Homo sapiens (Human): ABCD3, ATP-binding cassette sub-family D member 3 (P28288; physiological direction left-to-right; curator inference; PMID:23671276, PMID:39223112); ABCD1, ATP-binding cassette sub-family D member 1 (P33897; physiological direction left-to-right; curator inference; PMID:21145416, PMID:23671276)
- Mus musculus (Mouse): Abcd1, ATP-binding cassette sub-family D member 1 (P48410; physiological direction left-to-right; by similarity); Abcd3, ATP-binding cassette sub-family D member 3 (P55096; physiological direction left-to-right; by similarity)
- Rattus norvegicus (Rat): Abcd1, ATP-binding cassette sub-family D member 1 (D3ZHR2; by similarity); Abcd3, ATP-binding cassette sub-family D member 3 (P16970; physiological direction left-to-right; by similarity)

Literature: PMID:21145416, PMID:33500543, PMID:23671276
